EC 1.14.14.80, long-chain fatty acid omega-monooxygenase (SABIO-RK enzyme)
Other names: EC Classification 1.14.14.80
Class: Oxidoreductases > Acting on paired donors with incorporation of molecular oxygen > With reduced flavin or flavoprotein as one donor, and incorporation of one atom of oxygen

Reactions measured:
- H+ + NADPH + O2 + Dodecanoate <-> H2O + NADP+ + 12-Hydroxylaurate
- H+ + NADPH + O2 + Myristic acid <-> H2O + NADP+ + 14-Hydroxymyristate
- NADPH + O2 + Palmitate <-> H+ + H2O + NADP+ + 16-Hydroxyhexadecanoic acid
- H+ + NADPH + O2 + Oleate <-> H2O + NADP+ + 18-Hydroxyoleic acid
- H+ + NADPH + O2 + Linoleate <-> H2O + NADP+ + 18-Hydroxylinoleic acid
- H+ + NADPH + O2 + Arachidonate <-> H2O + NADP+ + 20-HETE